Mitotic 14S cohesin 1 complex

Organism: Homo sapiens

Subunits
Double-strand-break repair protein rad21 homolog (RAD21, UniProt O60216). Cleavable component of the cohesin complex, involved in chromosome cohesion during cell cycle, in DNA repair, and in apoptosis. The cohesin complex is required for the cohesion of sister chromatids after DNA replication. The cohesin complex apparently forms a large proteinaceous ring within which sister chromatids can be trapped. At metaphase-anaphase transition, this protein is cleaved by separase/ESPL1 and dissociates from chromatin, allowing sister chromatids to segregate. The cohesin complex may also play a role in spindle pole assembly during mitosis. Also plays a role in apoptosis, via its cleavage by caspase-3/CASP3 or caspase-7/CASP7 during early steps of apoptosis: the C-terminal 64 kDa cleavage product may act as a nuclear signal to initiate cytoplasmic events involved in the apoptotic pathway.
Structural maintenance of chromosomes protein 1A (SMC1A, UniProt Q14683). Involved in chromosome cohesion during cell cycle and in DNA repair. Central component of cohesin complex. The cohesin complex is required for the cohesion of sister chromatids after DNA replication. The cohesin complex apparently forms a large proteinaceous ring within which sister chromatids can be trapped. At anaphase, the complex is cleaved and dissociates from chromatin, allowing sister chromatids to segregate. The cohesin complex may also play a role in spindle pole assembly during mitosis. Involved in DNA repair via its interaction with BRCA1 and its related phosphorylation by ATM, or via its phosphorylation by ATR. Works as a downstream effector both in the ATM/NBS1 branch and in the ATR/MSH2 branch of S-phase checkpoint.
Structural maintenance of chromosomes protein 3 (SMC3, UniProt Q9UQE7). Central component of cohesin, a complex required for chromosome cohesion during the cell cycle. The cohesin complex may form a large proteinaceous ring within which sister chromatids can be trapped. At anaphase, the complex is cleaved and dissociates from chromatin, allowing sister chromatids to segregate. Cohesion is coupled to DNA replication and is involved in DNA repair. The cohesin complex plays also an important role in spindle pole assembly during mitosis and in chromosomes movement.
Cohesin subunit SA-1 (STAG1, UniProt Q8WVM7). Component of cohesin complex, a complex required for the cohesion of sister chromatids after DNA replication. The cohesin complex apparently forms a large proteinaceous ring within which sister chromatids can be trapped. At anaphase, the complex is cleaved and dissociates from chromatin, allowing sister chromatids to segregate. The cohesin complex may also play a role in spindle pole assembly during mitosis.